What’s the Damage? The Impact of Pathogens on Pathways that Maintain Host Genome Integrity
What’s the Damage? The Impact of Pathogens on Pathways that Maintain Host Genome Integrity. Matthew D. Weitzman, et al. Cell Host Microbe. ;15(3):283-294. PMC4501477, Figure 4

Viral infection and viral gene products (shown outside the gray boxes) activate DDR signaling (shown within the gray boxes) directly or indirectly through induction of ROS and replication stress. Viral oncoproteins activate and are acted upon by damage kinases, as indicated by two-way arrows. Viruses act at every stage of the DDR pathway to disrupt signaling checkpoints and repair processes, as shown. Many of these have been shown to contribute to the process of cellular transformation (see the main text for details and references).

Text mining of the figure suggests these Homo sapiens genes: ATM, MDC1, TOPBP1, ATR, RNF8, RNF168
